A human disease entry

Genes:
* DYSF (dysferlin)

The disease described above: Distal myopathy with anterior tibial onset
KEGG disease H00566
Category: Nervous system disease; Musculoskeletal disease

Distal myopathy with anterior tibial onset is an autosomal recessive muscle dystrophy caused by a dysferlin mutation. The disease is rapidly progressive, leading to severe proximal weakness.

Parent group:
* Distal myopathy

Classification:
* Human diseases in ICD-11 classification > 08 Diseases of the nervous system > Diseases of neuromuscular junction or muscle > Primary disorders of muscles > 8C75  Distal myopathies

Cross-references:
* ICD-11: 8C75
* OMIM: 606768

References:
* Illa I et al. Distal anterior compartment myopathy: a dysferlin mutation causing a new muscular dystrophy phenotype.
* Liu J et al. Dysferlin, a novel skeletal muscle gene, is mutated in Miyoshi myopathy and limb girdle muscular dystrophy. Nat Genet 20:31-6 (1998) PMID:9731526
